Relations of Homo sapiens MPV17 in Comparative Toxicogenomics Database, through Pathway Commons

MPV17 is affected by (+)-catechin [PMID 24763279]; 4,4'-sulfonyldiphenol [PMID 31601247]; Glucose [PMID 32942007]; N(alpha)-methyl-L-tryptophan [PMID 31054353]; Selenium [PMID 19244175]; aflatoxin B1 [PMID 27153756]; bisphenol A [PMID 33376534, 34186270]; bisphenol F [PMID 31601247]; cadmium sulfide [PMID 27866839]; cerium trichloride [PMID 28954213]; cyclosporin A [PMID 20106945]; doxorubicin [PMID 29803840]; fulvestrant [PMID 31601247]; methylmercury chloride [PMID 28001369]; ozone [PMID 35430440]; paracetamol [PMID 22230336, 25704631, 33387578]; sunitinib [PMID 31533062]; urethane [PMID 28818685]; valproic acid [PMID 15901671, 23179753, 27188386, 28001369].